Regulon: CTRG_04257 regulon (part 1 of 4)
Species: Candida tropicalis MYA 3404
Database: YEASTRACT+
Systematic name: CTRG_04257
Product: Zn(II)2Cys6 transcription factor UME6
Targets: 4538 genes: 0 with DNA binding evidence, 4538 with expression evidence, 0 with both
Sign: positive means that the factor raises the gene's expression

Northern blot - wt vs TF mutant (indirect evidence; PMID 23913541). Strain MYA-3404. Condition: YPD medium + 50% FBS, 24h, 30ºC. Genes positively regulated (3):
CTRG_03942, CTRG_04784, CTRG_04380

Northern blot - wt vs TF mutant (indirect evidence; PMID 23913541). Strain MYA-3404. Condition: YPD medium + 50% FBS, 24h, 30.C. Genes positively regulated (3):
CTRG_03942, CTRG_04784, CTRG_04380

RNA-seq - wt vs TF overexpression (indirect evidence; PMID 31619502). Strain ELY5. Condition: synthetic complete (SC) medium in the presence and absence of 100 ng/mL Dox and cells were grown at 30.C for 36 hours. Genes negatively regulated (14):
CTRG_02090, CTRG_02099, CTRG_01206, CTRG_00251, CTRG_05646, CTRG_00389, CTRG_02837, CTRG_01474, CTRG_01830, CTRG_04717, CTRG_04426, CTRG_02904, CTRG_01151, CTRG_01710

RNA-seq - wt vs TF overexpression (indirect evidence; PMID 31619502). Strain ELY5. Condition: synthetic complete (SC) medium in the presence and absence of 100 ng/mL Dox and cells were grown at 30.C for 36 hours. Genes positively regulated (8):
CTRG_00257, CTRG_00939, CTRG_01772, CTRG_03118, CTRG_03449, CTRG_01823, CTRG_01297, CTRG_03007

RNA-seq analysis - TF Over-expression vs WT (indirect evidence; PMID 31619502). Strain ELY5. Condition: Grown for 24 hours in YEPD medium plus 50% FBS at 30 ºC in the absence of doxycycline. Transcription factor promotor switch to tetO in the absence of doxycycline. Genes positively regulated (1994):
CTRG_05258, CTRG_00415, CTRG_01017, CTRG_02998, CTRG_02363, CTRG_02391, CTRG_04732, CTRG_02211, CTRG_04957, CTRG_05418, CTRG_00365, CTRG_02523, CTRG_01510, CTRG_00244, CTRG_01780, CTRG_03810, CTRG_00476, CTRG_04309, CTRG_03468, CTRG_02586, CTRG_06127, CTRG_03136, CTRG_06182, CTRG_04058, CTRG_02976,
CTRG_02208, CTRG_00953, CTRG_01262, CTRG_05184, CTRG_04234, CTRG_00118, CTRG_02898, CTRG_03037, CTRG_03240, CTRG_02287, CTRG_03761, CTRG_00964, CTRG_03161, CTRG_03860, CTRG_03625, CTRG_01389, CTRG_02065, CTRG_00370, CTRG_04910, CTRG_06109, CTRG_00350, CTRG_03551, CTRG_01368, CTRG_00042, CTRG_00899,
CTRG_01591, CTRG_03417, CTRG_02019, CTRG_00851, CTRG_03168, CTRG_01092, CTRG_05801, CTRG_02513, CTRG_01359, CTRG_01105, CTRG_04642, CTRG_04872, CTRG_00650, CTRG_02092, CTRG_02167, CTRG_02774, CTRG_02451, CTRG_02971, CTRG_05481, CTRG_00826, CTRG_00923, CTRG_01223, CTRG_03127, CTRG_00672, CTRG_04041,
CTRG_02422, CTRG_01990, CTRG_05843, CTRG_05763, CTRG_02633, CTRG_04468, CTRG_02387, CTRG_04117, CTRG_01868, CTRG_01737, CTRG_02432, CTRG_02014, CTRG_02681, CTRG_02861, CTRG_05766, CTRG_01521, CTRG_01453, CTRG_02188, CTRG_05466, CTRG_02811, CTRG_02673, CTRG_04643, CTRG_02020, CTRG_06148, CTRG_01985,
CTRG_03362, CTRG_06068, CTRG_00730, CTRG_02407, CTRG_06197, CTRG_01088, CTRG_02010, CTRG_04202, CTRG_01351, CTRG_03063, CTRG_05306, CTRG_01093, CTRG_05714, CTRG_00532, CTRG_01905, CTRG_04428, CTRG_00220, CTRG_04272, CTRG_05865, CTRG_03904, CTRG_01144, CTRG_05505, CTRG_04502, CTRG_00579, CTRG_03584,
CTRG_00878, CTRG_04479, CTRG_00481, CTRG_01568, CTRG_03541, CTRG_03077, CTRG_00263, CTRG_05414, CTRG_00123, CTRG_03331, CTRG_02064, CTRG_01840, CTRG_05114, CTRG_01313, CTRG_04036, CTRG_00566, CTRG_02408, CTRG_02823, CTRG_05720, CTRG_03365, CTRG_01114, CTRG_03841, CTRG_03174, CTRG_05831, CTRG_01576,
CTRG_04432, CTRG_04847, CTRG_02993, CTRG_05215, CTRG_01005, CTRG_03897, CTRG_04565, CTRG_00597, CTRG_04942, CTRG_00546, CTRG_02882, CTRG_04314, CTRG_04010, CTRG_01276, CTRG_02070, CTRG_00716, CTRG_01714, CTRG_04366, CTRG_05880, CTRG_01441, CTRG_00227, CTRG_00761, CTRG_04714, CTRG_01137, CTRG_05039,
CTRG_01978, CTRG_04256, CTRG_03861, CTRG_00535, CTRG_05661, CTRG_02085, CTRG_02493, CTRG_02221, CTRG_04057, CTRG_01027, CTRG_00963, CTRG_01487, CTRG_02981, CTRG_03965, CTRG_05983, CTRG_00420, CTRG_00668, CTRG_03016, CTRG_05750, CTRG_04095, CTRG_05434, CTRG_01404, CTRG_03220, CTRG_04365, CTRG_02989,
CTRG_04576, CTRG_05961, CTRG_00465, CTRG_04738, CTRG_02173, CTRG_01475, CTRG_02210, CTRG_05456, CTRG_05941, CTRG_03558, CTRG_01082, CTRG_00621, CTRG_05240, CTRG_03805, CTRG_00647, CTRG_01131, CTRG_04308, CTRG_02382, CTRG_06138, CTRG_00080, CTRG_04069, CTRG_02007, CTRG_00671, CTRG_01920, CTRG_00112,
CTRG_04299, CTRG_00918, CTRG_02127, CTRG_02639, CTRG_04998, CTRG_04920, CTRG_01934, CTRG_01491, CTRG_03487, CTRG_00587, CTRG_03550, CTRG_02339, CTRG_00934, CTRG_03345, CTRG_02324, CTRG_03416, CTRG_03242, CTRG_04191, CTRG_02948, CTRG_03272, CTRG_05446, CTRG_02979, CTRG_02255, CTRG_02161, CTRG_04169,
CTRG_00064, CTRG_04159, CTRG_01047, CTRG_00880, CTRG_04841, CTRG_03994, CTRG_05119, CTRG_01998, CTRG_01857, CTRG_00103, CTRG_03639, CTRG_04925, CTRG_02140, CTRG_05610, CTRG_04053, CTRG_05051, CTRG_06214, CTRG_02905, CTRG_06166, CTRG_05562, CTRG_02782, CTRG_02346, CTRG_03432, CTRG_04084, CTRG_03048,
CTRG_01403, CTRG_04753, CTRG_01796, CTRG_00262, CTRG_03926, CTRG_05924, CTRG_05633, CTRG_03948, CTRG_05388, CTRG_02013, CTRG_01670, CTRG_00443, CTRG_05227, CTRG_03419, CTRG_01696, CTRG_00402, CTRG_00234, CTRG_04324, CTRG_04330, CTRG_05907, CTRG_03693, CTRG_00596, CTRG_03903, CTRG_05715, CTRG_03885,
CTRG_02657, CTRG_01191, CTRG_00696, CTRG_06171, CTRG_04794, CTRG_03654, CTRG_01943, CTRG_01129, CTRG_01026, CTRG_01575, CTRG_00269, CTRG_00729, CTRG_04627, CTRG_01571, CTRG_00493, CTRG_04820, CTRG_01071, CTRG_01159, CTRG_01997, CTRG_00564, CTRG_05314, CTRG_06180, CTRG_02080, CTRG_03239, CTRG_01654,
CTRG_04384, CTRG_04869, CTRG_02947, CTRG_03120, CTRG_05529, CTRG_04983, CTRG_05160, CTRG_03009, CTRG_04696, CTRG_06118, CTRG_04862, CTRG_00771, CTRG_01953, CTRG_05304, CTRG_05500, CTRG_04073, CTRG_05771, CTRG_05804, CTRG_04999, CTRG_03358, CTRG_01587, CTRG_03171, CTRG_03451, CTRG_01512, CTRG_00190,
CTRG_01913, CTRG_03015, CTRG_01094, CTRG_01542, CTRG_02449, CTRG_04809, CTRG_04429, CTRG_04736, CTRG_04691, CTRG_01121, CTRG_00434, CTRG_02478, CTRG_04730, CTRG_00357, CTRG_05974, CTRG_02737, CTRG_02978, CTRG_00163, CTRG_04168, CTRG_04048, CTRG_02521, CTRG_02269, CTRG_03039, CTRG_02393, CTRG_02224,
CTRG_04965, CTRG_05871, CTRG_03198, CTRG_04296, CTRG_05958, CTRG_05555, CTRG_02236, CTRG_04977, CTRG_03042, CTRG_05897, CTRG_05186, CTRG_02549, CTRG_05949, CTRG_03964, CTRG_01746, CTRG_00086, CTRG_01976, CTRG_04082, CTRG_02844, CTRG_01278, CTRG_03953, CTRG_04937, CTRG_00975, CTRG_04061, CTRG_03596,
CTRG_01116, CTRG_01429, CTRG_03026, CTRG_02338, CTRG_04198, CTRG_04038, CTRG_05430, CTRG_03701, CTRG_00407, CTRG_05930, CTRG_02912, CTRG_00417, CTRG_00666, CTRG_00155, CTRG_04853, CTRG_04430, CTRG_04319, CTRG_00674, CTRG_03076, CTRG_00897, CTRG_03956, CTRG_01035, CTRG_01374, CTRG_05853, CTRG_03499,
CTRG_05556, CTRG_03397, CTRG_05075, CTRG_05776, CTRG_00199, CTRG_00553, CTRG_04536, CTRG_00530, CTRG_00171, CTRG_03359, CTRG_03812, CTRG_06219, CTRG_01020, CTRG_02333, CTRG_01779, CTRG_04396, CTRG_04434, CTRG_00849, CTRG_05280, CTRG_03941, CTRG_05660, CTRG_01664, CTRG_03502, CTRG_04766, CTRG_02328,
CTRG_03004, CTRG_03825, CTRG_04378, CTRG_00809, CTRG_01142, CTRG_04353, CTRG_02351, CTRG_05982, CTRG_03439, CTRG_02299, CTRG_02189, CTRG_01858, CTRG_01622, CTRG_02954, CTRG_04500, CTRG_03245, CTRG_04265, CTRG_04275, CTRG_04669, CTRG_00294, CTRG_04715, CTRG_06028, CTRG_03928, CTRG_01115, CTRG_02219,
CTRG_03317, CTRG_00843, CTRG_03949, CTRG_05730, CTRG_05020, CTRG_00224, CTRG_03489, CTRG_05772, CTRG_01218, CTRG_00429, CTRG_00983, CTRG_04710, CTRG_02541, CTRG_01095, CTRG_05221, CTRG_02821, CTRG_01340, CTRG_04088, CTRG_03305, CTRG_06132, CTRG_06203, CTRG_05444, CTRG_03649, CTRG_05381, CTRG_00656,
CTRG_06119, CTRG_01888, CTRG_04101, CTRG_02317, CTRG_01795, CTRG_05501, CTRG_03762, CTRG_05493, CTRG_03126, CTRG_04625, CTRG_00965, CTRG_05723, CTRG_04377, CTRG_01549, CTRG_00516, CTRG_03939, CTRG_00931, CTRG_05898, CTRG_02910, CTRG_04349, CTRG_00490, CTRG_05239, CTRG_02536, CTRG_04556, CTRG_01180,
CTRG_01699, CTRG_00753, CTRG_00131, CTRG_02887, CTRG_06120, CTRG_03685, CTRG_00959, CTRG_02033, CTRG_01879, CTRG_06252, CTRG_02171, CTRG_03069, CTRG_05826, CTRG_04815, CTRG_05193, CTRG_06095, CTRG_01511, CTRG_03459, CTRG_01522, CTRG_05218, CTRG_00478, CTRG_02518, CTRG_04510, CTRG_02964, CTRG_00271,
CTRG_03563, CTRG_04062, CTRG_04727, CTRG_04958, CTRG_05620, CTRG_00785, CTRG_00072, CTRG_01264, CTRG_02350, CTRG_04257, CTRG_02770, CTRG_00968, CTRG_00484, CTRG_01209, CTRG_02550, CTRG_05172, CTRG_04645, CTRG_02016, CTRG_05292, CTRG_03078, CTRG_03049, CTRG_05264, CTRG_05721, CTRG_02936, CTRG_04360,
CTRG_04860, CTRG_03164, CTRG_05634, CTRG_04830, CTRG_00497, CTRG_02814, CTRG_02911, CTRG_05960, CTRG_01393, CTRG_05355, CTRG_03942, CTRG_03703, CTRG_02263, CTRG_04927, CTRG_05235, CTRG_00879, CTRG_03849, CTRG_04367, CTRG_04267, CTRG_01149, CTRG_02136, CTRG_04258, CTRG_02798, CTRG_02294, CTRG_04276,
CTRG_01975, CTRG_05283, CTRG_04019, CTRG_04610, CTRG_04203, CTRG_01355, CTRG_04784, CTRG_00565, CTRG_04194, CTRG_05463, CTRG_06092, CTRG_06218, CTRG_05775, CTRG_02677, CTRG_05393, CTRG_00572, CTRG_04938, CTRG_05784, CTRG_00418, CTRG_04861, CTRG_01902, CTRG_02739, CTRG_05399, CTRG_03725, CTRG_04783,
CTRG_02261, CTRG_00894, CTRG_02353, CTRG_04398, CTRG_04709, CTRG_01644, CTRG_05291, CTRG_05073, CTRG_06226, CTRG_05064, CTRG_01907, CTRG_03836, CTRG_02569, CTRG_04207, CTRG_03929, CTRG_02457, CTRG_05176, CTRG_02846, CTRG_00541, CTRG_00039, CTRG_00947, CTRG_01528, CTRG_02759, CTRG_05980, CTRG_03373,
CTRG_03467, CTRG_02042, CTRG_04590, CTRG_01586, CTRG_00883, CTRG_04343, CTRG_01294, CTRG_06029, CTRG_03002, CTRG_02267, CTRG_04667, CTRG_01282, CTRG_01406, CTRG_05662, CTRG_05126, CTRG_03881, CTRG_04320, CTRG_00241, CTRG_04541, CTRG_03045, CTRG_04547, CTRG_06173, CTRG_01009, CTRG_03996, CTRG_05737,
CTRG_05085, CTRG_00852, CTRG_06099, CTRG_03500, CTRG_02752, CTRG_01430, CTRG_01161, CTRG_00874, CTRG_02461, CTRG_05854, CTRG_05210, CTRG_03173, CTRG_04624, CTRG_05906, CTRG_05572, CTRG_00477, CTRG_04463, CTRG_03073, CTRG_01032, CTRG_04031, CTRG_04749, CTRG_03815, CTRG_01075, CTRG_02129, CTRG_00004,
CTRG_05986, CTRG_06111, CTRG_01338, CTRG_05469, CTRG_04525, CTRG_05954, CTRG_04931, CTRG_04534, CTRG_02345, CTRG_02231, CTRG_02264, CTRG_01740, CTRG_04548, CTRG_00084, CTRG_03043, CTRG_04310, CTRG_04737, CTRG_03057, CTRG_02130, CTRG_01846, CTRG_01502, CTRG_02154, CTRG_06187, CTRG_05602, CTRG_02214,
CTRG_05665, CTRG_00748, CTRG_06015, CTRG_01770, CTRG_02054, CTRG_00594, CTRG_05689, CTRG_02651, CTRG_02544, CTRG_03629, CTRG_02984, CTRG_05261, CTRG_01594, CTRG_00909, CTRG_03356, CTRG_02396, CTRG_02594, CTRG_03027, CTRG_03466, CTRG_05517, CTRG_04909, CTRG_03893, CTRG_02029, CTRG_04294, CTRG_02118,
CTRG_00206, CTRG_04399, CTRG_00230, CTRG_04851, CTRG_01096, CTRG_02604, CTRG_00985, CTRG_04289, CTRG_02792, CTRG_00967, CTRG_02489, CTRG_04007, CTRG_05822, CTRG_01853, CTRG_01514, CTRG_00618, CTRG_04070, CTRG_00676, CTRG_05312, CTRG_04373, CTRG_00756, CTRG_02374, CTRG_02367, CTRG_01555, CTRG_03357,
CTRG_00048, CTRG_05263, CTRG_03690, CTRG_05762, CTRG_02291, CTRG_00797, CTRG_04646, CTRG_04604, CTRG_01172, CTRG_00755, CTRG_04770, CTRG_00699, CTRG_03633, CTRG_02128, CTRG_01813, CTRG_04211, CTRG_05490, CTRG_03219, CTRG_02448, CTRG_03722, CTRG_05798, CTRG_00496, CTRG_02816, CTRG_01303, CTRG_00198,
CTRG_01293, CTRG_02097, CTRG_01686, CTRG_01187, CTRG_06002, CTRG_04914, CTRG_06141, CTRG_05250, CTRG_04725, CTRG_03572, CTRG_02913, CTRG_06198, CTRG_02179, CTRG_02921, CTRG_01395, CTRG_03773, CTRG_04581, CTRG_01226, CTRG_01872, CTRG_04789, CTRG_00147, CTRG_05699, CTRG_04568, CTRG_01631, CTRG_03979,
CTRG_01890, CTRG_04657, CTRG_01214, CTRG_03997, CTRG_00664, CTRG_03672, CTRG_03302, CTRG_03707, CTRG_00903, CTRG_00974, CTRG_04328, CTRG_05401, CTRG_05585, CTRG_00990, CTRG_05363, CTRG_02552, CTRG_01820, CTRG_04558, CTRG_00138, CTRG_03414, CTRG_03889, CTRG_02458, CTRG_02511, CTRG_02178, CTRG_00845,
CTRG_02842, CTRG_03003, CTRG_06032, CTRG_04693, CTRG_05159, CTRG_00832, CTRG_02848, CTRG_03764, CTRG_04852, CTRG_02153, CTRG_01272, CTRG_05277, CTRG_00914, CTRG_00503, CTRG_02880, CTRG_00675, CTRG_00823, CTRG_03153, CTRG_06020, CTRG_05313, CTRG_05508, CTRG_01883, CTRG_02862, CTRG_05098, CTRG_02102,
CTRG_03376, CTRG_03138, CTRG_01459, CTRG_00780, CTRG_03058, CTRG_00711, CTRG_03952, CTRG_04136, CTRG_04288, CTRG_04526, CTRG_05230, CTRG_02588, CTRG_01470, CTRG_01435, CTRG_00151, CTRG_00377, CTRG_02110, CTRG_02691, CTRG_00412, CTRG_00172, CTRG_00951, CTRG_03060, CTRG_02642, CTRG_04008, CTRG_00176,
CTRG_01232, CTRG_05691, CTRG_02619, CTRG_03498, CTRG_04165, CTRG_04986, CTRG_01343, CTRG_01124, CTRG_02053, CTRG_03850, CTRG_01321, CTRG_03028, CTRG_01994, CTRG_00617, CTRG_03537, CTRG_03808, CTRG_05616, CTRG_01117, CTRG_04647, CTRG_05299, CTRG_04994, CTRG_01361, CTRG_05190, CTRG_05010, CTRG_02315,
CTRG_05656, CTRG_02119, CTRG_03652, CTRG_01847, CTRG_03636, CTRG_01499, CTRG_01661, CTRG_00816, CTRG_06155, CTRG_03957, CTRG_04870, CTRG_04891, CTRG_03570, CTRG_03593, CTRG_00275, CTRG_03704, CTRG_03875, CTRG_02810, CTRG_03771, CTRG_05320, CTRG_04156, CTRG_00120, CTRG_03495, CTRG_00449, CTRG_00104,
CTRG_00782, CTRG_06156, CTRG_00001, CTRG_02672, CTRG_04033, CTRG_04924, CTRG_00235, CTRG_02455, CTRG_04929, CTRG_00182, CTRG_01046, CTRG_02660, CTRG_00917, CTRG_04584, CTRG_03817, CTRG_00669, CTRG_01933, CTRG_04132, CTRG_04408, CTRG_00002, CTRG_00616, CTRG_02551, CTRG_06165, CTRG_00991, CTRG_06081,
CTRG_04705, CTRG_04781, CTRG_01350, CTRG_03455, CTRG_00906, CTRG_03200, CTRG_01178, CTRG_00444, CTRG_02622, CTRG_05642, CTRG_04313, CTRG_04877, CTRG_03938, CTRG_04849, CTRG_03772, CTRG_04530, CTRG_01396, CTRG_04228, CTRG_01819, CTRG_01296, CTRG_01284, CTRG_02789, CTRG_02296, CTRG_01383, CTRG_04609,
CTRG_01327, CTRG_00568, CTRG_05460, CTRG_05416, CTRG_05787, CTRG_01171, CTRG_01344, CTRG_03891, CTRG_04673, CTRG_04452, CTRG_02032, CTRG_01529, CTRG_00708, CTRG_01150, CTRG_03052, CTRG_05767, CTRG_03348, CTRG_03185, CTRG_01362, CTRG_03143, CTRG_06033, CTRG_01079, CTRG_03911, CTRG_04728, CTRG_01070,
CTRG_03740, CTRG_04380, CTRG_02601, CTRG_02944, CTRG_02974, CTRG_04329, CTRG_03653, CTRG_01007, CTRG_02410, CTRG_04001, CTRG_02930, CTRG_04876, CTRG_02446, CTRG_03749, CTRG_01049, CTRG_00367, CTRG_00790, CTRG_01577, CTRG_03131, CTRG_04390, CTRG_05752, CTRG_04755, CTRG_02589, CTRG_00344, CTRG_04843,
CTRG_05710, CTRG_02288, CTRG_00334, CTRG_03734, CTRG_04527, CTRG_00376, CTRG_03265, CTRG_00479, CTRG_01695, CTRG_01091, CTRG_00789, CTRG_06185, CTRG_06146, CTRG_00082, CTRG_02259, CTRG_02897, CTRG_00893, CTRG_03469, CTRG_05611, CTRG_00608, CTRG_00537, CTRG_04060, CTRG_02152, CTRG_04917, CTRG_05433,
CTRG_00651, CTRG_01961, CTRG_01712, CTRG_02871, CTRG_01720, CTRG_01446, CTRG_03975, CTRG_04659, CTRG_04631, CTRG_05102, CTRG_05740, CTRG_04632, CTRG_00239, CTRG_02066, CTRG_05829, CTRG_06208, CTRG_04155, CTRG_00694, CTRG_03784, CTRG_05830, CTRG_06225, CTRG_01996, CTRG_01431, CTRG_04131, CTRG_02890,
CTRG_03811, CTRG_00979, CTRG_06113, CTRG_04779, CTRG_03018, CTRG_02625, CTRG_03630, CTRG_02320, CTRG_00681, CTRG_01033, CTRG_04115, CTRG_02355, CTRG_03637, CTRG_03448, CTRG_04351, CTRG_02923, CTRG_03074, CTRG_00371, CTRG_00576, CTRG_00137, CTRG_05718, CTRG_02797, CTRG_01301, CTRG_02233, CTRG_05492,
CTRG_02716, CTRG_01771, CTRG_05489, CTRG_01087, CTRG_03803, CTRG_03201, CTRG_02864, CTRG_03873, CTRG_00891, CTRG_05624, CTRG_04284, CTRG_00105, CTRG_05229, CTRG_02009, CTRG_00986, CTRG_03271, CTRG_00031, CTRG_02453, CTRG_04157, CTRG_06124, CTRG_02490, CTRG_04806, CTRG_01099, CTRG_01364, CTRG_04388,
CTRG_00529, CTRG_05079, CTRG_05048, CTRG_01334, CTRG_03019, CTRG_01874, CTRG_05472, CTRG_02191, CTRG_01810, CTRG_01602, CTRG_04663, CTRG_00936, CTRG_02006, CTRG_00228, CTRG_01240, CTRG_03234, CTRG_04754, CTRG_03890, CTRG_03372, CTRG_03216, CTRG_05068, CTRG_01841, CTRG_01230, CTRG_00810, CTRG_01930,
CTRG_02992, CTRG_04573, CTRG_01109, CTRG_04641, CTRG_01237, CTRG_05682, CTRG_04342, CTRG_05100, CTRG_05913, CTRG_03950, CTRG_02265, CTRG_04761, CTRG_02553, CTRG_02907, CTRG_03001, CTRG_01227, CTRG_04537, CTRG_01080, CTRG_03497, CTRG_01675, CTRG_05912, CTRG_06077, CTRG_04139, CTRG_01222, CTRG_04372,
CTRG_04453, CTRG_00366, CTRG_06016, CTRG_02649, CTRG_02334, CTRG_01732, CTRG_01200, CTRG_04104, CTRG_00642, CTRG_02519, CTRG_02520, CTRG_01503, CTRG_00353, CTRG_02824, CTRG_04286, CTRG_03735, CTRG_04094, CTRG_02669, CTRG_05597, CTRG_05741, CTRG_00276, CTRG_06196, CTRG_04566, CTRG_00332, CTRG_06100,
CTRG_01038, CTRG_04333, CTRG_02326, CTRG_01777, CTRG_01104, CTRG_05052, CTRG_00956, CTRG_00888, CTRG_02616, CTRG_04327, CTRG_03611, CTRG_05803, CTRG_06101, CTRG_05935, CTRG_00024, CTRG_04557, CTRG_04759, CTRG_03062, CTRG_06239, CTRG_05934, CTRG_05592, CTRG_05021, CTRG_01208, CTRG_06213, CTRG_01903,
CTRG_04814, CTRG_00037, CTRG_00860, CTRG_06098, CTRG_02658, CTRG_01478, CTRG_01311, CTRG_03606, CTRG_05933, CTRG_00124, CTRG_00976, CTRG_04303, CTRG_01778, CTRG_06083, CTRG_01028, CTRG_01539, CTRG_03634, CTRG_05910, CTRG_04532, CTRG_06249, CTRG_06023, CTRG_02643, CTRG_00038, CTRG_03436, CTRG_06079,
CTRG_04921, CTRG_02068, CTRG_05862, CTRG_03035, CTRG_02517, CTRG_00589, CTRG_00368, CTRG_05118, CTRG_03933, CTRG_04304, CTRG_04863, CTRG_00249, CTRG_05530, CTRG_00538, CTRG_02790, CTRG_04127, CTRG_05101, CTRG_03665, CTRG_00662, CTRG_01248, CTRG_01471, CTRG_01450, CTRG_06250, CTRG_02487, CTRG_02335,
CTRG_03036, CTRG_03011, CTRG_06154, CTRG_03588, CTRG_00472, CTRG_05017, CTRG_05072, CTRG_03635, CTRG_01409, CTRG_03816, CTRG_02215, CTRG_02793, CTRG_03872, CTRG_05559, CTRG_01125, CTRG_00836, CTRG_03404, CTRG_04332, CTRG_00868, CTRG_05751, CTRG_00949, CTRG_05899, CTRG_00614, CTRG_03420, CTRG_02466,
CTRG_01182, CTRG_05362, CTRG_04522, CTRG_04238, CTRG_03453, CTRG_04773, CTRG_05877, CTRG_05976, CTRG_02383, CTRG_02169, CTRG_05695, CTRG_00824, CTRG_02086, CTRG_05746, CTRG_01267, CTRG_04215, CTRG_00831, CTRG_03187, CTRG_04374, CTRG_04607, CTRG_00278, CTRG_04840, CTRG_03473, CTRG_03287, CTRG_05654,
CTRG_01682, CTRG_00570, CTRG_03211, CTRG_04930, CTRG_00915, CTRG_03017, CTRG_01158, CTRG_00188, CTRG_03976, CTRG_04179, CTRG_03612, CTRG_05550, CTRG_04394, CTRG_02509, CTRG_05909, CTRG_02347, CTRG_06045, CTRG_05825, CTRG_01081, CTRG_00277, CTRG_00085, CTRG_04495, CTRG_03300, CTRG_04879, CTRG_05396,
CTRG_04520, CTRG_00035, CTRG_05059, CTRG_02592, CTRG_00873, CTRG_02115, CTRG_03859, CTRG_02638, CTRG_04108, CTRG_00641, CTRG_05540, CTRG_00509, CTRG_03877, CTRG_02413, CTRG_05850, CTRG_01723, CTRG_04201, CTRG_05432, CTRG_01942, CTRG_04250, CTRG_02480, CTRG_04795, CTRG_00830, CTRG_05524, CTRG_02331,
CTRG_00111, CTRG_06115, CTRG_01781, CTRG_03371, CTRG_06183, CTRG_02282, CTRG_04935, CTRG_03241, CTRG_02950, CTRG_03038, CTRG_03000, CTRG_02235, CTRG_04239, CTRG_05539, CTRG_04697, CTRG_03739, CTRG_00715, CTRG_03081, CTRG_02025, CTRG_03984, CTRG_03186, CTRG_04878, CTRG_03061, CTRG_03705, CTRG_04235,
CTRG_05271, CTRG_02459, CTRG_00829, CTRG_01766, CTRG_05842, CTRG_06126, CTRG_00610, CTRG_05769, CTRG_00087, CTRG_00640, CTRG_05742, CTRG_02794, CTRG_00989, CTRG_00314, CTRG_04003, CTRG_05131, CTRG_02590, CTRG_00806, CTRG_02057, CTRG_00786, CTRG_05194, CTRG_02452, CTRG_04866, CTRG_05170, CTRG_01640,
CTRG_02565, CTRG_03840, CTRG_03898, CTRG_02812, CTRG_00298, CTRG_03427, CTRG_00063, CTRG_03022, CTRG_00351, CTRG_05777, CTRG_03575, CTRG_00425, CTRG_02356, CTRG_03940, CTRG_04871, CTRG_05571, CTRG_05255, CTRG_05448, CTRG_02990, CTRG_01438, CTRG_00787, CTRG_05333, CTRG_00612, CTRG_04835, CTRG_00527,
CTRG_01332, CTRG_05267, CTRG_00619, CTRG_00838, CTRG_02062, CTRG_02492, CTRG_01488, CTRG_01708, CTRG_00707, CTRG_00506, CTRG_01878, CTRG_04485, CTRG_03306, CTRG_03641, CTRG_04700, CTRG_04816, CTRG_02515, CTRG_02596, CTRG_02134, CTRG_02991, CTRG_06243, CTRG_02855, CTRG_00916, CTRG_04435, CTRG_06257,
CTRG_05748, CTRG_00225, CTRG_00459, CTRG_01494, CTRG_00303, CTRG_03524, CTRG_05364, CTRG_04151, CTRG_00130, CTRG_03213, CTRG_05918, CTRG_04774, CTRG_01482, CTRG_01310, CTRG_01265, CTRG_00256, CTRG_00482, CTRG_01794, CTRG_04145, CTRG_04524, CTRG_04855, CTRG_00966, CTRG_05968, CTRG_05601, CTRG_03488,
CTRG_06019, CTRG_02537, CTRG_03778, CTRG_02597, CTRG_03367, CTRG_00970, CTRG_05331, CTRG_04371, CTRG_00977, CTRG_01960, CTRG_05621, CTRG_00270, CTRG_00913, CTRG_03461, CTRG_00720, CTRG_04726, CTRG_05698, CTRG_03899, CTRG_05327, CTRG_04316, CTRG_06221, CTRG_04162, CTRG_02087, CTRG_02863, CTRG_02771,
CTRG_02420, CTRG_03878, CTRG_00483, CTRG_05810, CTRG_03295, CTRG_05736, CTRG_04902, CTRG_01815, CTRG_03430, CTRG_03631, CTRG_00023, CTRG_04546, CTRG_05392, CTRG_05420, CTRG_00907, CTRG_03694, CTRG_02661, CTRG_03208, CTRG_02813, CTRG_01271, CTRG_00738, CTRG_04701, CTRG_01839, CTRG_00065, CTRG_04266,
CTRG_01629, CTRG_05007, CTRG_03934, CTRG_05867, CTRG_06228, CTRG_01538, CTRG_01678, CTRG_03144, CTRG_06242, CTRG_03212, CTRG_01912, CTRG_06025, CTRG_05948, CTRG_00814, CTRG_00779, CTRG_05799, CTRG_01153, CTRG_02482, CTRG_05580, CTRG_02952, CTRG_05232, CTRG_02595, CTRG_00581, CTRG_05658, CTRG_02284,
CTRG_04431, CTRG_02581, CTRG_02223, CTRG_05600, CTRG_02768, CTRG_04222, CTRG_02145, CTRG_00864, CTRG_05013, CTRG_04731, CTRG_00645, CTRG_05696, CTRG_01935, CTRG_04149, CTRG_05702, CTRG_00307, CTRG_03670, CTRG_01758, CTRG_02329, CTRG_02306, CTRG_01623, CTRG_05325, CTRG_01638, CTRG_03075, CTRG_02088,
CTRG_04540, CTRG_00445, CTRG_03460, CTRG_04083, CTRG_02750, CTRG_03504, CTRG_01212, CTRG_05541, CTRG_04197, CTRG_03294, CTRG_06229, CTRG_00978, CTRG_01891, CTRG_02973, CTRG_00343, CTRG_02530, CTRG_05577, CTRG_02510, CTRG_05653, CTRG_02815, CTRG_05103, CTRG_02365, CTRG_05395, CTRG_00501, CTRG_05053,
CTRG_01672, CTRG_01019, CTRG_05868, CTRG_02348, CTRG_02953, CTRG_02504, CTRG_04521, CTRG_01354, CTRG_02713, CTRG_04803, CTRG_05590, CTRG_02757, CTRG_04379, CTRG_04846, CTRG_01405, CTRG_05901, CTRG_05001, CTRG_01053, CTRG_01085, CTRG_02018, CTRG_02354, CTRG_04707, CTRG_00551, CTRG_01148, CTRG_03578,
CTRG_04742, CTRG_05811, CTRG_05435, CTRG_05037, CTRG_06163, CTRG_00861, CTRG_05421, CTRG_03854, CTRG_04919, CTRG_05400, CTRG_00447, CTRG_04185, CTRG_06052, CTRG_04685, CTRG_00919, CTRG_04474, CTRG_05745, CTRG_00562, CTRG_01834, CTRG_06106, CTRG_01989, CTRG_04922, CTRG_05329, CTRG_00973, CTRG_05379,
CTRG_00437, CTRG_00712, CTRG_05873, CTRG_04116, CTRG_03032, CTRG_02858, CTRG_06172, CTRG_02360, CTRG_03555, CTRG_01544, CTRG_00835, CTRG_01238, CTRG_05461, CTRG_01948, CTRG_00842, CTRG_03851, CTRG_02491, CTRG_00706, CTRG_04818, CTRG_00411, CTRG_01123, CTRG_02791, CTRG_01750, CTRG_00173, CTRG_02841,
CTRG_03614, CTRG_05026, CTRG_05045, CTRG_03246, CTRG_06227, CTRG_04386, CTRG_03655, CTRG_05217, CTRG_02477, CTRG_04233, CTRG_05151, CTRG_04650, CTRG_00116, CTRG_01954, CTRG_00405, CTRG_00912, CTRG_01619, CTRG_03944, CTRG_00969, CTRG_04472, CTRG_05554, CTRG_00349, CTRG_01281, CTRG_02718, CTRG_01645,
CTRG_00623, CTRG_05639, CTRG_03322, CTRG_02743, CTRG_02017, CTRG_03538, CTRG_02505, CTRG_05074, CTRG_01835, CTRG_01956, CTRG_03520, CTRG_00563, CTRG_03119, CTRG_02671, CTRG_03697, CTRG_05952, CTRG_03744, CTRG_00187, CTRG_01434, CTRG_03068, CTRG_04246, CTRG_02203, CTRG_04827, CTRG_05189, CTRG_05086,
CTRG_06107, CTRG_01906, CTRG_04050, CTRG_01669, CTRG_04245, CTRG_00693, CTRG_01666, CTRG_01677, CTRG_02857, CTRG_02285, CTRG_00542, CTRG_02469, CTRG_01501, CTRG_02559, CTRG_01735, CTRG_02584, CTRG_03182, CTRG_05260, CTRG_03733, CTRG_00644, CTRG_02634, CTRG_00335, CTRG_01423, CTRG_00602, CTRG_03529,
CTRG_00984, CTRG_05216, CTRG_05770, CTRG_03613, CTRG_01375, CTRG_05821, CTRG_01610, CTRG_02232, CTRG_00759, CTRG_03349, CTRG_02483, CTRG_04658, CTRG_05706, CTRG_05445, CTRG_02325, CTRG_03402, CTRG_03285, CTRG_05473, CTRG_03743, CTRG_02754, CTRG_04056, CTRG_03366, CTRG_00560, CTRG_00113, CTRG_00854,
CTRG_02507, CTRG_00313, CTRG_05467, CTRG_02891, CTRG_01135, CTRG_02567, CTRG_02666, CTRG_05354, CTRG_05204, CTRG_03393, CTRG_00186, CTRG_00622, CTRG_05938, CTRG_01800, CTRG_01632, CTRG_02796, CTRG_04221, CTRG_05719, CTRG_05083, CTRG_05926, CTRG_03465, CTRG_03321, CTRG_03232, CTRG_00588, CTRG_01408,
CTRG_03124, CTRG_00958, CTRG_00751, CTRG_04745, CTRG_00337, CTRG_00981, CTRG_05228, CTRG_05105, CTRG_04158, CTRG_02959, CTRG_02690, CTRG_04834, CTRG_01098, CTRG_04389, CTRG_01235, CTRG_01583, CTRG_05256, CTRG_01681, CTRG_02908, CTRG_00240, CTRG_01472, CTRG_00114, CTRG_00791, CTRG_03360, CTRG_04802,
CTRG_04425, CTRG_00962, CTRG_05596, CTRG_04805, CTRG_02106, CTRG_00435, CTRG_05667, CTRG_06162, CTRG_04723, CTRG_02137, CTRG_04955, CTRG_03029, CTRG_01618, CTRG_01456, CTRG_04912, CTRG_00822, CTRG_03047, CTRG_05805, CTRG_02144, CTRG_04583, CTRG_03464, CTRG_03656, CTRG_04519, CTRG_05328, CTRG_02960,
CTRG_02397, CTRG_04475, CTRG_02322, CTRG_00041, CTRG_03298, CTRG_04287, CTRG_05374, CTRG_05272, CTRG_01628, CTRG_04594, CTRG_02876, CTRG_02641, CTRG_04684, CTRG_05321, CTRG_01600, CTRG_01203, CTRG_03770, CTRG_00653, CTRG_02775, CTRG_03679, CTRG_03326, CTRG_01029, CTRG_02899, CTRG_01145, CTRG_01157,
CTRG_04799, CTRG_01388, CTRG_03577, CTRG_02571, CTRG_04837, CTRG_01358, CTRG_01515, CTRG_04409, CTRG_06080, CTRG_04995, CTRG_05564, CTRG_05454, CTRG_05937, CTRG_04780, CTRG_02568, CTRG_03615, CTRG_03339, CTRG_04996, CTRG_03699, CTRG_02234, CTRG_00406, CTRG_03309, CTRG_00189, CTRG_00398, CTRG_01382,
CTRG_01078, CTRG_02570, CTRG_04232, CTRG_02687, CTRG_00548, CTRG_04142, CTRG_04746, CTRG_02417, CTRG_00615, CTRG_04032, CTRG_04933, CTRG_01705, CTRG_03866, CTRG_05525, CTRG_02612, CTRG_04046, CTRG_03044, CTRG_00682, CTRG_02091, CTRG_00740, CTRG_00068, CTRG_02436, CTRG_04911, CTRG_03896, CTRG_01545,
CTRG_02475, CTRG_04962, CTRG_01739, CTRG_01790, CTRG_00607, CTRG_04771, CTRG_05640, CTRG_04778, CTRG_05875, CTRG_00825, CTRG_01465, CTRG_00955, CTRG_02040, CTRG_03262, CTRG_04190, CTRG_02636, CTRG_04850, CTRG_02704, CTRG_05417

RNA-seq analysis - WT vs TF Under-expression (indirect evidence; PMID 31619502). Strain ELY5. Condition: Grown for 24 hours in YEPD medium plus 50% FBS at 30 ºC in the presence of 100 ng/mL of doxycycline. Transcription factor promotor switch to tetO in the presence of doxycycline. Genes positively regulated (424):
CTRG_02439, CTRG_04698, CTRG_01548, CTRG_01132, CTRG_00088, CTRG_03383, CTRG_00964, CTRG_01454, CTRG_06109, CTRG_00350, CTRG_03064, CTRG_01591, CTRG_03417, CTRG_05107, CTRG_04593, CTRG_04071, CTRG_01951, CTRG_00657, CTRG_02167, CTRG_00453, CTRG_01453, CTRG_00322, CTRG_02620, CTRG_01557, CTRG_04764,
CTRG_04798, CTRG_06017, CTRG_00485, CTRG_03463, CTRG_02654, CTRG_03070, CTRG_01572, CTRG_04368, CTRG_04847, CTRG_02882, CTRG_01137, CTRG_04067, CTRG_04057, CTRG_00908, CTRG_00963, CTRG_03016, CTRG_03233, CTRG_01952, CTRG_00801, CTRG_04069, CTRG_00794, CTRG_04920, CTRG_03149, CTRG_05988, CTRG_01366,
